pmt-1 (Phosphoethanolamine N-methyltransferase 1, Q23552), Caenorhabditis elegans
============================================================

Lipid metabolism enzyme curated in SwissLipids (SLP:000000513). Curated reactions: 1.

- S-adenosyl-L-methionine + phosphoethanolamine => N-methylethanolamine phosphate + S-adenosyl-L-homocysteine + H(+) [RHEA:20366]